A KEGG ortholog group

Reactions catalysed
  Phosphoenolpyruvate + D-Erythrose 4-phosphate + H2O <=> 2-Dehydro-3-deoxy-D-arabino-heptonate 7-phosphate + Orthophosphate (R01826)

Pathways
  Phenylalanine, tyrosine and tryptophan biosynthesis (map00400)
  Metabolic pathways (map01100)
  Biosynthesis of secondary metabolites (map01110)
  Biosynthesis of amino acids (map01230)

Modules
  Shikimate pathway, phosphoenolpyruvate + erythrose-4P => chorismate (M00022)

Functional classification
  Enzymes > 2. Transferases > 2.5  Transferring alkyl or aryl groups, other than methyl groups > 2.5.1  Transferring alkyl or aryl groups, other than methyl groups (only sub-subclass identified to date) > 2.5.1.54  this ortholog

This ortholog is 3-deoxy-7-phosphoheptulonate synthase.
KEGG ortholog K03856
Symbol: AROA2, aroA
EC: 2.5.1.54

Genes in model organisms
  Synechocystis sp. PCC 6803: ccmA

Cross-references
  COG: COG2876
  GO: 0003849
